MXD4-MLX transcriptional repressor complex
Organism: Homo sapiens
Complex Portal accession: CPX-2520

Transcriptional repressor which recognizes an E box hexanucleotide DNA consensus sequence 5'-CACGTG-3' located within gene promoters. MXD family members contain a short conserved amino acid sequence, which directly interacts with the SIN3A (CPX-3321.CPX-3323) or SIN3B (CPX-3322) histone deacetylase co-repressor complexes which mediate gene silencing.

Properties: The C-terminal basic-helix-loop-helix-leucine zipper domain (bHLHZ region) is important for DNA binding with each component of the complex interacting with half of the recognition site. The C-termini of the leucine zipper regions are responsible for heterodimerization.

Gene Ontology: negative regulation of transcription by RNA polymerase II (GO:0000122); RNA polymerase II cis-regulatory region sequence-specific DNA binding (GO:0000978); DNA-binding transcription repressor activity, RNA polymerase II-specific (GO:0001227); nucleus (GO:0005634); RNA polymerase II transcription repressor complex (GO:0090571)

Components:
1. MXD4 (Max dimerization protein 4, UniProt Q14582)
2. MLX (Max-like protein X, UniProt Q9UH92)

Evidence: biological system reconstruction evidence based on inference from background scientific knowledge used in manual assertion (ECO:0005547)
References: PMID 10593926, PMID 24384812